spermine biosynthesis

Organisms with evidence: Arabidopsis thaliana
Source: PlantCyc 17.0

Reaction steps:
1. S-adenosyl-L-methionine + H+ => S-adenosyl 3-(methylsulfanyl)propylamine + CO2 (EC 4.1.1.50; SAMDECARB-RXN)
   enzyme: adenosylmethionine decarboxylase [Arabidopsis thaliana], gene not recorded; evidence: PMID 10578049. Note: The Arabidopsis SAMDC gene was expressed in an E. coli heterologous expression system. The purified enzyme was shown to catalyze the conversion of S-adenosyl-L-methionine into S-adenosyl 3-(methylsulfanyl)propylamine. In addition, the enzyme was also shown to catalyze the decarboxylation of L-lysine. The catalytic complex is a α2β2 heterotetramer. Both subunits are encoded by the same gene, which is first translated into a preprotein that is differentially cleaved into subunits α and β. Several mutants were analyzed: the K81A and C83A mutants showed higher specific activities towards lysine, 6- and 2-fold higher than wild type AdoMetDC, respectively. In the case of the K81A mutant, the enzymatic activities towards ornithine and arginine were also increased 2- and 4-fold, respectively. However, the C50A and C230A mutants showed enzymatic activities similar to wild type. The mutation in K81A affected primarily the substrate binding without a significant effect on the catalytic activity.
2. spermidine + S-adenosyl 3-(methylsulfanyl)propylamine => H+ + spermine + S-methyl-5'-thioadenosine (EC 2.5.1.22; SPERMINE-SYNTHASE-RXN)
   enzyme: spermine synthase [Arabidopsis thaliana], encoded by ACL5 (AT5G19530); evidence: PMID 10944107. Note: The Arabidopsis ACL5 gene was expressed in an E. coli heterologous expression system. The enzyme was shown to be able to catalyze the conversion of radiolabeled spermidine into spermine.
   enzyme: spermine synthase [Arabidopsis thaliana], encoded by SPDS3 (AT5G53120); evidence: PMID 12220656, 11731804. Note: The Arabidopsis SPDS3 gene was expressed in two heterologous expression systems: yeast and E. coli. The enzyme was shown to have potentially both spermidine and spermine synthase activities, however, the authors have not discarded the possibility that the enzyme might have an altogether different activity in vivo as a Phe residue that is invariant in all known spermidine synthases and likely contributes to the formation of a putrescine-binding cavity is substituted by Val236 in SPDS3.

Genes (2): ACL5, SPDS3

Identifier: ARGSPECAT-PWY
Pathway class: Amide, Amidine, Amine, and Polyamine Biosynthesis
Part of: superpathway of polyamine biosynthesis
Linked pathways: spermine -> β-alanine biosynthesis I; spermidine -> spermidine biosynthesis I
References: PMID 12782327, 12220656, 11537482

Summary:
General Information: The polyamines (the most common of which are putrescine, spermidine and spermine) are a group of positively charged organic polycations that are involved in many biological processes, including binding to nucleic acids, stabilizing membranes, and stimulating several enzymes. In plants, polyamines have been involved in senescence and morphogenesis [PMID 11537482]. Their specific molecular functions in vivo are however not yet fully understood. putrescine and spermidine are found in all life forms, and spermine is found mostly in eukaryotes. spermine is formed by the addition of a propylamine moiety to spermidine, catalyzed by an aminopropyltransferase termed spermine synthase. The propylamine group is transferred from S-adenosyl 3-(methylthio)propylamine, which is produced by the action of the pyruvoyl-containing enzyme adenosylmethionine decarboxylase. The other product of the aminopropyltransferase reaction is S-methyl-5'-thioadenosine (MTA), which is recycled back to L-methionine.
